PCPH/ENTPD5 expression confers to prostate cancer cells resistance against cisplatin-induced apoptosis through PKCAlpha-mediated Bcl-2 stabilization
PCPH/ENTPD5 expression confers to prostate cancer cells resistance against cisplatin-induced apoptosis through PKCα-mediated Bcl-2 stabilization. Joaquín Villar, et al. Cancer Res. ;69(1):102-110. PMC2614304, Figure 6

PKCα phosphorylates Bcl-2 at serine 70, preventing Bcl-2 from degradation. Treatment with cisplatin produces PKCα dephosphorylation or inactivation, which decreases the levels of phosphorylation of Bcl-2. The ubiquitin/proteasome pathway degrades dephosphorylated Bcl-2. Once the levels of Bcl-2 decrease, the pro-apoptotic protein BAX is released activating the apoptotic pathway. The expression of mt-PCPH prevents cisplatin-induced PKCα dephosphorylation. Activated PKCα prevents Bcl-2 degradation. High levels of Bcl-2 protect prostate cancer cells against apoptosis induced by cisplatin.

Candidate Homo sapiens genes, from OCR of the figure and alias matching: PRKCA, CASP9, CASP1, CASP2, CASP14, CASP10, CASP4, CASP5, CASP6, ENTPD5, CASP8, BCL2, CASP12, CASP3, CASP7
